Complex: Kv4.2-KChIP3-Dpp10 channel complex
Species: Rattus norvegicus
Database: CORUM
Description: Analysis done in heterologously expressing Xenopus oocytes show, that when Kv4.2 is not coexpressed, DPP10 and KChIP3 do not associate with each other.
Functions: cation transport; ion channel activity; action potential; neuronal action potential propagation; neuronal action potential; plasma membrane; protein transport; protein targeting
Cell line: brain
Purification: coimmunoprecipitation
Reference: PMID 16123112

Subunits (3):
- Kcnd2 (potassium voltage-gated channel subfamily D member 2): Potassium voltage-gated channel subfamily D member 2
- Dpp10 (dipeptidyl peptidase like 10): Inactive dipeptidyl peptidase 10
- Kcnip3 (potassium voltage-gated channel interacting protein 3): Calsenilin
